Relations of Homo sapiens SRRM1 in Comparative Toxicogenomics Database, through Pathway Commons
Pathway Commons computed the links between genes from records about chemicals. Many just mean that two genes share a chemical or a treatment in the cited papers.

SRRM1 has its expression controlled by PPARA [PMID 19710929].
SRRM1 is affected by (-)-epigallocatechin 3-gallate [PMID 22079256]; 1-chloro-2,4-dinitrobenzene; 4,4'-sulfonyldiphenol [PMID 34186270]; 5-fluorouracil [PMID 16709241]; Delta(9)-tetrahydrocannabinol [PMID 29691375]; FR900359 [PMID 37730182]; acrolein [PMID 32699268]; alpha-pinene [PMID 32699268]; benzo[a]pyrene [PMID 27901495]; bis(2-chloroethyl) sulfide [PMID 19845377]; bisphenol A [PMID 34186270]; cadmium atom [PMID 23369406, 35301059]; caffeine [PMID 35688186]; cisplatin [PMID 27594783]; coumarin [PMID 35688186]; cyclosporin A [PMID 25562108]; diazinon [PMID 22964155]; dicrotophos [PMID 28302478]; doxorubicin [PMID 29803840]; hexadecanoic acid [PMID 28073184]; ivermectin [PMID 32959892]; methylmercury chloride [PMID 28001369]; methylparaben [PMID 31745603]; ozone [PMID 32699268]; pirinixic acid [PMID 19710929].
SRRM1 is affected by potassium chromate [PMID 22079256]; quercetin [PMID 35688186]; ribonucleotide; thimerosal [PMID 27188386]; uranium atom [PMID 15672453]; valproic acid [PMID 29154799]; volatile organic compound [PMID 32699268]; vorinostat [PMID 27188386].